AZGP1: pathway-derived functional interactions
Reactome functional interaction network. Organism: Homo sapiens.

- AZGP1 is functionally linked, without direction, to [same complex, shared input] PIP.